MNXR192804: hydroxycinnamoyl-CoA:5-hydroxyanthranilate N-hydroxycinnamoyltransferase

Reaction: 5-hydroxyanthranilate (MNXM1128732) + (E)-4-coumaroyl-CoA (MNXM1363816) = avenanthramide A (MNXM723614) + CoA (MNXM727276)
Mass and charge balanced.
EC numbers: 2.3.1.302 (hydroxycinnamoyl-CoA:5-hydroxyanthranilate N-hydroxycinnamoyltransferase)

The same reaction in each source database:
- KEGG R12736 (hydroxycinnamoyl-CoA:5-hydroxyanthranilate N-hydroxycinnamoyltransferase): p-Coumaroyl-CoA + 5-Hydroxyanthranilate <=> Avenanthramide A + CoA
- MetaCyc RXN-21512: (E)-4-coumaroyl-CoA + 5-hydroxyanthranilate => avenanthramide A + coenzyme A
- Rhea 66932: 5-hydroxyanthranilate + (E)-4-coumaroyl-CoA = avenanthramide A + CoA
